glycerol 1-phosphate
====================

SwissLipids class SLM:000000399.
Parent class: Glycerophosphates
Formula: C3H7O6P
SMILES: OCC(O)COP([O-])([O-])=O
ChEBI: CHEBI:231935
Lipid structures in the class: 2